Receptor: OPN5
Organism: Homo sapiens
Protein name: Opsin-5

Ligands in cell-cell communication lists:
1. (-)-Morphine: listed by MetaLinksDB; metabolite binding; score 382
2. 2-Arachidonyl Glycerol ether: listed by MetaLinksDB; metabolite binding; score 205
3. Acetaldehyde: listed by MetaLinksDB; metabolite binding; score 322
4. Adenosine: listed by MetaLinksDB; metabolite binding; score 237
5. Alfentanil: listed by MetaLinksDB; metabolite binding; score 273
6. Amitriptyline: listed by MetaLinksDB; metabolite binding; score 286
7. Amoxapine: listed by MetaLinksDB; metabolite binding; score 214
8. Amphetamine: listed by MetaLinksDB; metabolite binding; score 275
9. Anandamide: listed by MetaLinksDB; metabolite binding; score 211
10. Carvedilol: listed by MetaLinksDB; metabolite binding; score 274
11. Chlorpromazine: listed by MetaLinksDB; metabolite binding; score 267
12. Ciprofloxacin: listed by MetaLinksDB; metabolite binding; score 282
13. Clenbuterol: listed by MetaLinksDB; metabolite binding; score 276
14. Cyclohexylamine: listed by MetaLinksDB; metabolite binding; score 307
15. D-Mannose: listed by MetaLinksDB; metabolite binding; score 322
16. Desipramine: listed by MetaLinksDB; metabolite binding; score 280
17. Dopamine: listed by MetaLinksDB; metabolite binding; score 274
18. Glycine: listed by MetaLinksDB; metabolite binding; score 283
19. Histamine: listed by MetaLinksDB; metabolite binding; score 374; metabolite activation
20. Norepinephrine: listed by MetaLinksDB; metabolite binding; score 249
21. Nortriptyline: listed by MetaLinksDB; metabolite binding; score 286
22. Oxymetazoline: listed by MetaLinksDB; metabolite binding; score 270
23. PA(16:0/16:0): listed by MetaLinksDB; metabolite binding; score 322
24. PE(16:0/16:0): listed by MetaLinksDB; metabolite binding; score 322
25. Palmitic acid: listed by MetaLinksDB; metabolite binding; score 467; metabolite activation
26. Polyoxyethylene 40 monostearate: listed by MetaLinksDB; metabolite binding; score 287
27. Prazosin: listed by MetaLinksDB; metabolite binding; score 366
28. Prostaglandin E1: listed by MetaLinksDB; metabolite binding; score 271
29. Prostaglandin E2: listed by MetaLinksDB; metabolite binding; score 309
30. Retinal: listed by MetaLinksDB; metabolite binding; score 411
31. Serotonin: listed by MetaLinksDB; metabolite binding; score 360
32. Tamsulosin: listed by MetaLinksDB; metabolite binding; score 325
33. Thioproperazine: listed by MetaLinksDB; metabolite binding; score 275
34. Thymidine: listed by MetaLinksDB; metabolite binding; score 205
35. Trazodone: listed by MetaLinksDB; metabolite binding; score 209
36. Trehalose: listed by MetaLinksDB; metabolite binding; score 322
37. Valsartan: listed by MetaLinksDB; metabolite binding; score 417; metabolite activation
38. beta-Ionone: listed by MetaLinksDB; metabolite binding; score 322